MNXR170906: reaction in the MetaNetX namespace

Reaction: N-terminal L-(Asp/Glu)3-[protein] + acetyl-CoA = N-terminal N-acetyl-L-(Asp/Glu)3-[protein] + CoA
Not balanced or not checked.
Compounds:
- N-terminal L-(Asp/Glu)3-[protein] (MNXM1090990; rheaG:14867)
- acetyl-CoA (MNXM1104266; chebi:57288), C23H34N7O17P3S, charge -4, SMILES CC(=O)SCCNC(=O)CCNC(=O)[C@H](O)C(C)(C)COP(=O)([O-])OP(=O)([O-])OC[C@H]1O[C@@H](N2C=NC3=C2N=CN=C3N)[C@H](O)[C@@H]1OP(=O)([O-])[O-]
- N-terminal N-acetyl-L-(Asp/Glu)3-[protein] (MNXM1090991; rheaG:14868)
- CoA (MNXM727276; chebi:57287), C21H32N7O16P3S, charge -4, SMILES CC(C)(COP(=O)([O-])OP(=O)([O-])OC[C@H]1O[C@@H](N2C=NC3=C2N=CN=C3N)[C@H](O)[C@@H]1OP(=O)([O-])[O-])[C@@H](O)C(=O)NCCC(=O)NCCS

The same reaction in each source database:
- Rhea 57320: N-terminal L-(Asp/Glu)3-[protein] + acetyl-CoA = N-terminal N-acetyl-L-(Asp/Glu)3-[protein] + CoA + H(+)
